Left side:
- (-)-10-hydroxycoronaridine [10-hydroxycoronaridine(1+)]: CHEBI:146238; formula C21H27N2O3, charge 1; SMILES CC[C@H]1C[C@H]2C[N@@H+]3CCc4c([nH]c5ccc(O)cc45)[C@](C(=O)OC)(C2)[C@H]13
- S-adenosyl-L-methionine [S-adenosyl-L-methionine zwitterion]: CHEBI:59789; formula C15H23N6O5S, charge 1; SMILES C[S+](CC[C@H]([NH3+])C(=O)[O-])C[C@H]1O[C@@H](n2cnc3c(N)ncnc32)[C@H](O)[C@@H]1O
Right side:
- (-)-voacangine [(−)-voacangine(1+)]: CHEBI:146230; formula C22H29N2O3, charge 1; SMILES CC[C@H]1C[C@@H]2C[NH+]3CCc4c([nH]c5ccc(OC)cc45)[C@](C(=O)OC)(C2)[C@H]13
- S-adenosyl-L-homocysteine [S-adenosyl-L-homocysteine zwitterion]: CHEBI:57856; formula C14H20N6O5S, charge 0; SMILES Nc1ncnc2c1ncn2[C@@H]1O[C@H](CSCC[C@H]([NH3+])C(=O)[O-])[C@@H](O)[C@H]1O
- H(+) [hydron]: CHEBI:15378; formula H, charge 1; SMILES [H+]
Reaction SMILES (left to right): [H][C@@]12C[C@H](CC)[C@@]3([H])[C@@](C(=O)OC)(C1)C1=C(CC[N@@+]3([H])C2)C2=C(C=CC(O)=C2)N1.C[S+](CC[C@H]([NH3+])C(=O)[O-])C[C@H]1O[C@@H](N2C=NC3=C2N=CN=C3N)[C@H](O)[C@@H]1O>>[H][C@]12C[C@H](CC)[C@]3([H])[NH+](CCC4=C(NC5=C4C=C(OC)C=C5)[C@]3(C(=O)OC)C1)C2.NC1=NC=NC2=C1N=CN2[C@@H]1O[C@H](CSCC[C@H]([NH3+])C(=O)[O-])[C@@H](O)[C@H]1O.[H+]
Status: approved, chemically balanced.

Enzymes curated in Swiss-Prot (1 proteins, 1 organisms):
- Tabernanthe iboga (Iboga): N10OMT, Noribogaine 10-O-methyltransferase (A0A2Z5P0W7; physiological direction left-to-right; experimental; PMID:30030374, PMID:31364847)

Literature: PMID:30030374, PMID:31364847

These participants make up RHEA:63248: (-)-10-hydroxycoronaridine + S-adenosyl-L-methionine = (-)-voacangine + S-adenosyl-L-homocysteine + H(+)
